MNXR206112: reaction in the MetaNetX namespace

Reaction: H(+) [side 1] + nicotinate [side 1] + ADP [side 1] + phosphate [side 1] = nicotinate [side 2] + ATP [side 1] + H2O [side 1]
Mass and charge balanced. Transport between compartments.
Compounds:
- H(+) (MNXM1; mnx:PROTON), H, charge 1, SMILES [H+]
- nicotinate (MNXM274; chebi:32544), C6H4NO2, charge -1, SMILES O=C([O-])C1=CN=CC=C1
- ADP (MNXM40333; chebi:456216), C10H12N5O10P2, charge -3, SMILES NC1=NC=NC2=C1N=CN2[C@@H]1O[C@H](COP(=O)([O-])OP(=O)([O-])[O-])[C@@H](O)[C@H]1O
- phosphate (MNXM9; chebi:43474), HO4P, charge -2, SMILES [H]OP(=O)([O-])[O-]
- ATP (MNXM3; chebi:30616), C10H12N5O13P3, charge -4, SMILES NC1=NC=NC2=C1N=CN2[C@@H]1O[C@H](COP(=O)([O-])OP(=O)([O-])OP(=O)([O-])[O-])[C@@H](O)[C@H]1O
- H2O (WATER; mnx:WATER), H2O, charge 0, SMILES [H]O[H]

The same reaction in each source database:
- VMH NACabc: Water [cytosol] + ATP [cytosol] + Nicotinate [extracellular] => h [cytosol] + ADP [cytosol] + hydrogenphosphate [cytosol] + Nicotinate [cytosol]
- VMH NACabcpp: Water [cytosol] + ATP [cytosol] + Nicotinate [periplasm] => h [cytosol] + ADP [cytosol] + hydrogenphosphate [cytosol] + Nicotinate [cytosol]
